Organism: Buchnera aphidicola subsp. Macrosiphoniella ludovicianae

Sub-pathway: L-valine from pyruvate
Step 2 of 4: Ketol-acid reductoisomerase (NADP(+)), gene ilvC, UniProt Q9AQ96, EC 1.1.1.86
  (2R)-2,3-dihydroxy-3-methylbutanoate + NADP(+) = (2S)-2-acetolactate + NADPH + H(+) [RHEA:22068]
  (2R,3R)-2,3-dihydroxy-3-methylpentanoate + NADP(+) = (S)-2-ethyl-2-hydroxy-3-oxobutanoate + NADPH + H(+) [RHEA:13493]
  Cofactors: Mg(2+)
  Function: Involved in the biosynthesis of branched-chain amino acids (BCAA). Catalyzes an alkyl-migration followed by a ketol-acid reduction of (S)-2-acetolactate (S2AL) to yield (R)-2,3-dihydroxy-isovalerate. In the isomerase reaction, S2AL is rearranged via a Mg-dependent methyl migration to produce 3-hydroxy-3-methyl-2-ketobutyrate (HMKB). In the reductase reaction, this 2-ketoacid undergoes a metal-dependent reduction by NADPH to yield (R)-2,3-dihydroxy-isovalerate.
  Evidence for the pathway: by similarity

Pathway: L-valine biosynthesis (amino-acid biosynthesis) in Buchnera aphidicola subsp. Macrosiphoniella ludovicianae.
